Olfr59 (MGI:MGI:1333755)
GO-CAM causal activity model. Organism: Mus musculus.

Annotated activities:
- Or1p1 acts causally upstream of or within G protein-coupled receptor signaling pathway [PMID 14611657]
- Or1p1 acts causally upstream of or within sensory perception of smell [PMID 14611657]
- Or1p1 has olfactory receptor activity [PMID 14611657]
Other statements:
- Or1p1 (located in membrane) [PMID 14611657]